Text mining of the figure suggests these Homo sapiens genes: MST1, SAV1, LATS2, LATS1

Caption: The Hippo pathway signaling cascade results in the phosphorylation and cytoplasmic retention of effector molecules YAP and TAZ. Un-phosphorylated YAP and TAZ can translocate to the nucleus to interact with TEAD transcription factors and regulate transcriptional events that promote melanoma invasion and metastasis.
Paper: Hippo - hungry, hungry for melanoma invasion. Ileine M. Sanchez, et al. J Invest Dermatol. 2014 Jan;134(1):14-16. PMC3868999, F1
Pathway figure: The Hippo pathway signaling cascade results in the phosphorylation and cytoplasmic retention of effector molecules YAP and TAZ
